S-adenosylmethioninamine biosynthesis in Serratia proteamaculans (strain 568)

Class: Amine and polyamine biosynthesis

Sub-pathway: S-adenosylmethioninamine from S-adenosyl-L-methionine
Step 1 of 1: S-adenosylmethionine decarboxylase proenzyme, gene speD (Spro_4002), UniProt A8GJ07, EC 4.1.1.50
  S-adenosyl-L-methionine + H(+) = S-adenosyl 3-(methylsulfanyl)propylamine + CO2 [RHEA:15981]
  Cofactors: pyruvate
  Evidence for the pathway: by sequence model
